MNXR203156: reaction in the MetaNetX namespace

Reaction: reduced [NADPH--hemoprotein reductase] + melianol + O2 = oxidized [NADPH--hemoprotein reductase] + 7,8-epoxymelianol + H2O
Not balanced or not checked.
Compounds:
- reduced [NADPH--hemoprotein reductase] (MNXM1090405; rheaG:11964)
- melianol (MNXM1411683; chebi:231451), C30H48O4, charge 0, SMILES CC1(C)O[C@H]1[C@H]1C[C@@H]([C@@H]2CC[C@]3(C)C4=CC[C@H]5C(C)(C)[C@@H](O)CC[C@]5(C)[C@H]4CC[C@@]23C)C(O)O1
- O2 (MNXM735438; chebi:15379), O2, charge 0, SMILES O=O
- oxidized [NADPH--hemoprotein reductase] (MNXM1090406; rheaG:11965)
- 7,8-epoxymelianol (MNXM1411684; chebi:231452), C30H48O5, charge 0, SMILES CC1(C)O[C@H]1[C@H]1C[C@@H]([C@@H]2CC[C@]3(C)[C@@]45O[C@@H]4C[C@H]4C(C)(C)[C@@H](O)CC[C@]4(C)[C@H]5CC[C@@]23C)C(O)O1
- H2O (WATER; mnx:WATER), H2O, charge 0, SMILES [H]O[H]

The same reaction in each source database:
- Rhea 80291: melianol + reduced [NADPH--hemoprotein reductase] + O2 = 7,8-epoxymelianol + oxidized [NADPH--hemoprotein reductase] + H2O + H(+)
